MIBiG BGC0001061: polyketomycin

Organism: Streptomyces diastatochromogenes (NCBI taxon 42236)
Biosynthetic class: PKS, Type II aromatic (ketide length 10; cyclases pokC3, pokC2, pokC1)
Locus: FJ483966.1. Evidence linking the locus to the compound: Knock-out studies
Annotation: completeness complete, quality questionable.

Compounds
- polyketomycin: C44H48O18, 864.2841 Da; class Polycyclic polyketide, Oligosaccharide; moieties 6-methylsalicylic acid; SMILES COC1=CC(=O)C2=C(C(C)=C3CC4(O)C(O[C@H]5CC[C@H](O[C@H]6C[C@@](C)(O)[C@H](OC(=O)C7=C(C)C=CC(C)=C7O)[C@H](C)O6)[C@@H](C)O5)C(=O)\C(=C(\C)O)C(=O)C4(O)C(=O)C3=C2O)C1=O; bioactivity: antibacterial, cytotoxic; structure evidence: NMR [doi:10.7164/antibiotics.51.26]; database ids chebi:66771, npatlas:NPA01096

Genes, in cluster order
- pokSAMS (ACN64816.1): PokSAMS
- pokR3 (ACN64817.1): PokR3. predicted role: biosynthetic, additional
- pokS8 (ACN64818.1): PokS8
- pokR1 (ACN64819.1): PokR1. predicted role: regulatory
- pokGT2 (ACN64820.1): PokGT2. predicted role: biosynthetic, additional; domains MGT
- pokABC2 (ACN64821.1): PokABC2. predicted role: transport
- pokABC1 (ACN64822.1): PokABC1. predicted role: transport
- pokGT1 (ACN64823.1): PokGT1. predicted role: biosynthetic, additional; domains MGT
- pokS6 (ACN64824.1): PokS6. predicted role: biosynthetic, additional; domain order PKS_KR
- pokS5 (ACN64825.1): PokS5. predicted role: biosynthetic, additional; domain order Aminotran_5
- pokU2 (ACN64826.1): PokU2. predicted role: biosynthetic, additional; domains Acyl-CoA_dh_1
- pokU1 (ACN64827.1): PokU2. predicted role: biosynthetic, additional
- pokS4 (ACN64828.1): PokS4. predicted role: biosynthetic, additional
- pokS3 (ACN64829.1): PokS3
- pokM3 (ACN64830.1): PokM3. predicted role: biosynthetic, additional; domain order AMP-binding
- pokM1 (ACN64831.1): PokM1. predicted role: biosynthetic; domain order PKS_KS(Modular-KS) - PKS_AT - PKS_KR - PKS_PP
- pokM2 (ACN64832.1): PokM2. predicted role: biosynthetic; domains ksIII
- pokMT1 (ACN64833.1): PokMT1. predicted role: biosynthetic, additional
- pokP1 (ACN64834.1): PokP1. predicted role: biosynthetic; domain order PKS_KS(Iterative-KS)
- pokP2 (ACN64835.1): PokP2. predicted role: biosynthetic; domain order PKS_KS(Iterative-KS)
- pokP3 (ACN64836.1): PokP3. predicted role: biosynthetic, additional; domain order ACP
- pokAC1 (ACN64837.1): PokAC1. predicted role: biosynthetic, additional
- pokAC3 (ACN64838.1): PokAC3
- pokAC2 (ACN64839.1): PokAC2. predicted role: biosynthetic, additional; domains ATP-grasp, Dala_Dala_lig_C
- pokS1 (ACN64840.1): PokS1. predicted role: biosynthetic, additional; domains NTP_transf_3
- pokS2 (ACN64841.1): PokS2. predicted role: biosynthetic, additional; domain order NAD_binding_4
- pokR2 (ACN64842.1): PokR2. predicted role: regulatory
- pokMT2 (ACN64843.1): PokMT2. predicted role: biosynthetic, additional
- pokT1 (ACN64844.1): PokT1. predicted role: biosynthetic, additional; domain order PKS_KR
- pokO1 (ACN64845.1): PokO1. predicted role: biosynthetic, additional; domains DAO
- pokC2 (ACN64846.1): PokC2
- pokMT3 (ACN64847.1): PokMT3. predicted role: biosynthetic, additional
- pokC1 (ACN64848.1): PokC1
- pokO3 (ACN64849.1): PokO3
- pokL (ACN64850.1): PokL. predicted role: biosynthetic, additional; domain order AMP-binding
- pokC3 (ACN64851.1): PokC3. predicted role: biosynthetic, additional; domain order Polyketide_cyc2
- pokT2 (ACN64852.1): PokT2. predicted role: biosynthetic, additional; domain order PKS_KR
- pokO2 (ACN64853.1): PokO2. predicted role: biosynthetic, additional; domains DAO
- pokO4 (ACN64854.1): PokO4. predicted role: biosynthetic, additional
- pokS7 (ACN64855.1): PokS7. predicted role: biosynthetic, additional; domains dTDP_sugar_isom
- pokS9 (ACN64856.1): PokS9. predicted role: biosynthetic, additional; domains RmlD_sub_bind
- pokU3 (ACN64857.1): PokU3. predicted role: biosynthetic, additional; domains Acyl-CoA_dh_N, Acyl-CoA_dh_M, Acyl-CoA_dh_1
- pokX1 (ACN64858.1): PokX1

References: PMID 9531983, PMID 9531984, PMID 10344562, PMID 19266534, doi:10.7164/antibiotics.51.26